# The Cleft Lip and Palate Transmembrane Protein 1 (Clptm1) Family (TC 8.A.125)

Transporter Classification Database family. Class 8: Accessory Factors Involved in Transport; subclass 8.A: Auxiliary transport proteins.

The Cleft Lip and Palate Transmembrane Protein 1 (Clptm1) Family GABAAR-associated proteins include the Cleft lip and palate transmembrane protein 1 (Clptm1) which interacts with all GABAAR subunits and promotes GABAAR trapping in the endoplasmic reticulum (Ge et al. 2018). Overexpression of Clptm1 reduces GABAAR-mediated currents in cultured hippocampal neurons and in brain with no effect on glycine or AMPA receptor-mediated currents. Conversely, knockdown of Clptm1 increased phasic and tonic inhibitory transmission with no effect on excitatory synaptic transmission. Furthermore, altering the expression level of Clptm1 mimicked activity-induced inhibitory synaptic scaling. Thus, in complement to other GABAAR-associated proteins that promote receptor surface expression, Clptm1 limits GABAAR forward trafficking and regulates inhibitory homeostatic plasticity (Ge et al. 2018).